Organism: Buchnera aphidicola subsp. Acyrthosiphon pisum (strain APS) (Acyrthosiphon pisum symbiotic bacterium)

Sub-pathway: UDP from UMP (UMPK route)
Step 1 of 1: Uridylate kinase, gene pyrH (BU233), UniProt P57327, EC 2.7.4.22
  UMP + ATP = UDP + ADP [RHEA:24400]
  Regulation: Inhibited by UTP.
  Location: Cytoplasm
  Function: Catalyzes the reversible phosphorylation of UMP to UDP.
  Evidence for the pathway: by sequence model

Sub-pathway: CTP from UDP
Step 2 of 2: CTP synthase, gene pyrG (BU416), UniProt P57491, EC 6.3.4.2
  UTP + L-glutamine + ATP + H2O = CTP + L-glutamate + ADP + phosphate + 2 H(+) [RHEA:26426]
  L-glutamine + H2O = L-glutamate + NH4(+) [RHEA:15889]
  UTP + NH4(+) + ATP = CTP + ADP + phosphate + 2 H(+) [RHEA:16597]
  Regulation: Allosterically activated by GTP, when glutamine is the substrate; GTP has no effect on the reaction when ammonia is the substrate. The allosteric effector GTP functions by stabilizing the protein conformation that binds the tetrahedral intermediate(s) formed during glutamine hydrolysis. Inhibited by the product CTP, via allosteric rather than competitive inhibition.
  Evidence for the pathway: by sequence model

Pathway: CTP biosynthesis via de novo pathway (pyrimidine metabolism) in Buchnera aphidicola subsp. Acyrthosiphon pisum (strain APS) (Acyrthosiphon pisum symbiotic bacterium).
